vexicitinib
Type: synthetic organic

Targets:
Janus kinase 1 [JAK1] (inhibitor, inhibition; pIC50 7.7; human)
Janus kinase 3 [JAK3] (inhibitor, inhibition; pIC50 8.8; human)
tyrosine kinase 2 [TYK2] (inhibitor, inhibition; pIC50 9.1; human)